Preclinical assessment of dual CYP26[A1/B1] inhibitor, DX308, as an improved treatment for keratinization disorders
Preclinical assessment of dual CYP26[A1/B1] inhibitor, DX308, as an improved treatment for keratinization disorders. J.G.S. Veit, et al. Skin Health Dis. 2021 Jun;1(2):e22. PMC9060145, F4

Predicted inhibition of inflammatory and immune response pathways in healthy reconstructed human epidermis treated with DX308 and atRA. Ingenuity pathway analysis of all significantly differentially expressed transcripts (|fold‐change| ≥2 and FDR <0.05) revealed a predicted inhibition of (a) inflammatory and (b) immune response by 1000 nM DX308 cotreated with 1 nM atRA. atRA, all‐trans retinoic acid; FDR, false discovery rate

Automatic matches of the figure's words to Homo sapiens gene names (unchecked): TW, UCP2, PLEK, PROC, VIM
